Category: Cavernous Hemangioma of Brain
Organism: Homo sapiens
Source: DisGeNet, disease

Members (2):
1. CCM2, KRIT1